HCFC1: innate immunity interactions
Curated in InnateDB. Organism: Homo sapiens.

- BAP1 interacts with HCFC1 (physical association). anti bait coimmunoprecipitation, epithelial cell, embryonic kidney cell line, PMID 19615732; affinity chromatography technology, PMID 19815555; affinity chromatography technology, PMID 19615732; affinity chromatography technology, PMID 20805357; affinity chromatography technology, PMID 19188440; affinity chromatography technology, PMID 21642991; affinity chromatography technology, PMID 22683710; anti bait coimmunoprecipitation, PMID 24211834; affinity chromatography technology, PMID 24703950; affinity chromatography technology, PMID 24211834
- CCNE1 interacts with HCFC1 (physical association; CCNE1 dna). chromatin immunoprecipitation assay, epithelial cell, cervical cancer cell line, PMID 20622854
- CDC25A interacts with HCFC1 (physical association; CDC25A dna). chromatin immunoprecipitation assay, epithelial cell, cervical cancer cell line, PMID 20622854
- Complex of 12 interactors (physical association). anti tag coimmunoprecipitation, epithelial cell, embryonic kidney cell line, PMID 21903422
- Complex of 4 interactors (physical association). anti bait coimmunoprecipitation, epithelial cell, cervical cancer cell line, PMID 20622854; molecular sieving, PMID 20622854
- Complex of 6 interactors (physical association). anti tag coimmunoprecipitation, epithelial cell, embryonic kidney cell line, PMID 21903422
- E2F1 interacts with HCFC1 (physical association). chromatin immunoprecipitation assay, epithelial cell, cervical cancer cell line, PMID 20622854
- EED interacts with HCFC1 (physical association). anti bait coimmunoprecipitation, epithelial cell, prostate gland, PMID 24457600; affinity chromatography technology, PMID 24457600
- RBL1 interacts with HCFC1 (physical association). chromatin immunoprecipitation assay, epithelial cell, cervical cancer cell line, PMID 20622854